Coenzyme A biosynthesis in Tropheryma whipplei (strain Twist) (Whipple's bacillus)

Class: Cofactor biosynthesis

Sub-pathway: CoA from (R)-pantothenate
Step 4 of 5: Phosphopantetheine adenylyltransferase, gene coaD (TWT_565), UniProt Q83FX9, EC 2.7.7.3
  (R)-4'-phosphopantetheine + ATP + H(+) = 3'-dephospho-CoA + diphosphate [RHEA:19801]
  Cofactors: Mg(2+)
  Location: Cytoplasm
  Evidence for the pathway: by sequence model
